Complex: ATR-ATRIP-TIM complex
Species: Homo sapiens
Database: CORUM
Functions: circadian rhythm
Cell line: HEK293T cells
Purification: anti tag coimmunoprecipitation
Reference: PMID 15798197

Subunits (3):
- ATRIP (ATR interacting protein): ATR-interacting protein
- TIMELESS (timeless circadian regulator): Protein timeless homolog
- ATR (ATR checkpoint kinase): Serine/threonine-protein kinase ATR
